SMARCA4 (SWI/SNF related, matrix associated, actin dependent regulator of chromatin, subfamily a, member 4)
Signalling relations curated in SPIKE. Organism: Homo sapiens.

- Member of: SWI/SNF (complex); BAF (complex)
- Upstream: ATM regulates (effect not stated) SMARCA4 by phosphorylation [Matsuoka 2007, PMID 17525332]
- Upstream: CREB1 activates (+) SMARCA4 by transcription regulation. CREB1 TF target genes [Sherman 2010, PMID 20864035]
- Upstream: ATR regulates (effect not stated) SMARCA4 by phosphorylation. QIN [Mu 2007, PMID 17478428]
- Upstream: XPC activates (+) SMARCA4 by physical interaction [Zhao 2009, PMID 19740755]
- Downstream: SMARCA4 activates (+) the regulation of E2F1 by HIC1 by mrna stability, acting on HIC1 [Zhang 2009, PMID 19015639]
- Downstream: SMARCA4 activates (+) CDKN1A by transcription regulation [Gong 2008, PMID 18414052]
- Downstream: SMARCA4 activates (+) GADD45A by transcription regulation [Gong 2008, PMID 18414052]
- Downstream: SMARCA4 activates (+) XPC by physical interaction [Zhao 2009, PMID 19740755]
- Interacts with: HIC1 [PMID 19015639]; HEY2 [PMID 9590696]; IKBKE (Y2H) [PMID 17145710, 17353931]; ESR1 [PMID 18451880]; HDAC2 (Y2H) [PMID 17145710]; XPC (IP) [PMID 19740755]; PPARG (IP) [PMID 14701856]; RCOR1 (Y2H) [PMID 12192000, 17145710]; MYC (IP) [PMID 17353931]; ACTL6A (Y2H) [PMID 17145710]; PRIM1 [PMID 14743216]; PBRM1 [PMID 12368262]; ARID1A (Y2H) [PMID 11988099, 17145710]; PALS2 (Y2H) [PMID 15231747]; REST (Y2H) [PMID 12192000, 17145710]; HDAC1 (Y2H) [PMID 17145710]; CTNNB1 [PMID 11532957, 14964309]; ARID1B (Y2H) [PMID 12200431, 17145710]; NFKB2 (Y2H) [PMID 14743216, 17145710]; RELB (Y2H) [PMID 14743216, 17145710]; RB1 [PMID 7923370]; FANCA (IP) [PMID 11726552]; BRCA1 (IP) [PMID 10943845, 15034933, 16713569]; UBE2O (Y2H) [PMID 19549727]; DBP [PMID 15140983]
- Interacts with: ARID2 (Y2H) [PMID 15985610, 17145710]; SMARCE1 (Y2H) [PMID 12192000, 17145710]; SMARCD1 (Y2H) [PMID 12917342, 17145710]; SMARCC2 (IP) [PMID 16713569]; SMARCB1 (Y2H) [PMID 17145710]; SMARCC1 (Y2H) [PMID 12917342, 17145710]; SMARCA4 (IP) [PMID 12917342]; SMARCA4 (IP) [PMID 12917342]; ALK (Y2H) [PMID 17145710]; NR3C1 (Y2H) [PMID 17145710]; ACTB (Y2H) [PMID 17145710]